cenpw (ZFIN:ZDB-GENE-100922-200)
Organism: Danio rerio
Type: Gene Ontology causal activity model

Annotated activities:
- cenpw acts causally upstream of or within central nervous system development [PMID 21838932]
- cenpw acts causally upstream of or within regulation of mitotic cell cycle [PMID 21838932]